OptFlux repository model iCyj826: glycerol degradation I
Organism: an organism that the file does not name
2 reactions.
The model file names no subsystems; reactions are grouped by the subsystem or pathway that their identifiers have in BiGG, VMH, KEGG or MetaCyc, so a group may be only a fragment of its pathway.

1. glycerol transport via diffusion (extracellular to periplasm)
   Glycerol [extracellular] ⇌ Glycerol [periplasm]

2. glycerol transport via diffusion reversible
   Glycerol [cytosol] ⇌ Glycerol [periplasm]